HOXA11-AS co-expressed genes were significantly overrepresented in the non-small cell lung cancer pathway, revealed by KEGG pathway analysis– (http://www.kegg.jp/kegg/kegg1.html)
Clinical Significance and Effect of lncRNA HOXA11-AS in NSCLC: A Study Based on Bioinformatics, In Vitro and in Vivo Verification. Yu Zhang, et al. Sci Rep. 2017;7:5567. PMC5514100, F15

Text mining of the figure suggests these Homo sapiens genes: FHIT, CASP9, ERBB2, DAO, EGFR, RARA
